LDLR: pathway-derived functional interactions
Reactome functional interaction network. Organism: Homo sapiens.

- LDLR acts on [catalysis, same complex, shared input] APOB, APOE.
- LDLR acts on [catalysis] APOA1, APOA2, APOA4, APOC2, APOC3.
- LDLR is acted on by [activation, same complex, shared input] LDLRAP1.
- LDLR is acted on by [activation] LIPC.
- LDLR is acted on by [expression control] CEBPA, JUND, SREBF1, SREBF2, STAT3.
- LDLR is functionally linked, without direction, to [same complex, shared input] AAK1, ACTR2, ACTR3, AMPH, AP2A1, AP2A2, AP2B1, AP2M1, AP2S1, ARPC1A, ARPC2, ARPC3, ARPC4, ARPC5, BIN1, CLTA, CLTB, CLTC, CLTCL1, CTTN, DAB2, DNAJC6, DNM2, EPS15, FCHO1, FCHO2, FNBP1, FNBP1L, GAK, GAPVD1, HIP1, HIP1R, HSPA8, ITSN1, NECAP1, OCRL, PACSIN2, PCSK9, PIK3C2A, RAB5A, REPS1, SGIP1, SH3GL2, SNX9, SYNJ1, SYNJ2, TRIP10, WASL.